sin3b (ZFIN:ZDB-GENE-030131-8264)
Organism: Danio rerio
Type: Gene Ontology causal activity model

Annotated activities:
- sin3b acts causally upstream of or within swimming behavior [PMID 28850761]
- sin3b acts causally upstream of or within ossification involved in bone maturation [PMID 28850761]